Peptides
Mus musculus, Comparative Toxicogenomics Database, MeSH D010455

Peptides results in increased activity of protein:
- F2r, F2rl1 (PMID 15086339)

Interactions in context:
- [Peptides results in increased activity of F2RL1 protein] which results in increased expression of CXCL1 mRNA (PMID 15086339)
- [Peptides results in increased activity of F2R protein] which results in increased expression of CXCL1 mRNA (PMID 15086339)
- [Peptides results in increased activity of F2R protein] which results in increased abundance of Calcium (PMID 15086339)
- Peptides inhibits the reaction [Acetaminophen results in increased expression of IL1B protein] (PMID 28687253)
- Peptides results in decreased expression of and results in decreased secretion of IL6 protein (PMID 28687253)
- Peptides inhibits the reaction [Acetaminophen results in increased expression of TNF protein] (PMID 28687253)

Effects on cell and tissue processes:
- Peptides results in decreased gap junction channel activity, in Myenteric Plexus, Neurons (PMID 30116771)
- [Peptides results in decreased gap junction channel activity] inhibits the reaction [TAC1 protein modified form results in increased positive regulation of neuron death], in Myenteric Plexus, Neurons (PMID 30116771)
- Peptides inhibits the reaction [Acetaminophen affects glutathione metabolic process], in Liver (PMID 28687253)
- Peptides inhibits the reaction [[Acetaminophen affects glutathione metabolic process] which results in increased abundance of Glutathione Disulfide], in Liver (PMID 28687253)
